Fructose
Gallus gallus, Comparative Toxicogenomics Database, MeSH D005632

Interactions in context:
- SLC2A5 protein results in increased transport of Fructose (PMID 15014919)
